Organism: Homo sapiens

Ligands in cell-cell communication lists:
- LGALS1 (Galectin-1): listed by ConnectomeDB2025, ICELLNET (via LIANA), ICELLNET v2, LIANA consensus, LRdb, NicheNet v2, OmniPath ligrecextra, connectomeDB2020; secreted ligand; PMID 21427408, 24752896
- S100A8 (Protein S100-A8): listed by CellTalkDB, ConnectomeDB2025, LIANA consensus, NicheNet v2; PMID 26296369
- MXRA5 (Matrix-remodeling-associated protein 5): listed by Cellinker (via LIANA), LIANA consensus, NicheNet v2
- MYL9 (Myosin regulatory light polypeptide 9): listed by ConnectomeDB2025, LIANA consensus, connectomeDB2020; secreted ligand; PMID 28783682
- MYL12A (Myosin regulatory light chain 12A): listed by ConnectomeDB2025; PMID 28783682
- MYL12B (Myosin regulatory light chain 12B): listed by ConnectomeDB2025; PMID 28783682
- S100A9 (Protein S100-A9): listed by ConnectomeDB2025; PMID 26296369
- SIRPA (Tyrosine-protein phosphatase non-receptor type substrate 1): listed by NicheNet v2

Receptor: CD69
Protein name: Early activation antigen CD69